Dichlorodiphenyl Dichloroethylene
Coturnix japonica, Comparative Toxicogenomics Database, MeSH D003633

Dichlorodiphenyl Dichloroethylene results in decreased expression of protein:
- AVP (PMID 19442834)
